Kinase: NTRK1 (neurotrophic receptor tyrosine kinase 1)
Organism: Homo sapiens
Source: PhosphoSitePlus kinase-substrate dataset
Notation: residue and position, then seven residues on each side, with modifiable residues in lower case

Substrates (7):
- NTRK1 (neurotrophic receptor tyrosine kinase 1): Y490 HIIENPQyFSDACVH (in vivo); Y674 RDIySTDyyRVGGRT in PK_Tyr_Ser-Thr (in vivo); Y680 RDIySTDyyRVGGRT in PK_Tyr_Ser-Thr (in vivo and in vitro); Y670 FGMSRDIySTDyyRV in PK_Tyr_Ser-Thr (in vivo); Y496 HIIENPQyFSDACVH (in vitro); Y675 DIySTDyyRVGGRTM in PK_Tyr_Ser-Thr (in vivo); Y751 RACPPEVyAIMRGCW in PK_Tyr_Ser-Thr (in vivo); Y681 DIySTDyyRVGGRTM in PK_Tyr_Ser-Thr (in vivo and in vitro); Y785 LAQAPPVyLDVLG__ (in vivo)
- SH2B1 (SH2B adaptor protein 1): Y753 PRAINNQySFV____ (in vivo)
- SHC3 (SHC adaptor protein 3): Y218 GDGSDHPyyNSIPSK (in vitro); Y256 FAGKEQTyyQGRHLG (in vitro); Y301 PTGEAPTyVNTQQIP (in vitro); Y257 AGKEQTyyQGRHLGD (in vitro); Y283 RQGSSDIySTPEGKL (in vitro); Y219 DGSDHPyyNSIPSKM (in vitro)
- STAT3 (signal transducer and activator of transcription 3): Y705 DPGsAAPyLktKFIC (in vivo and in vitro)
- SHC1 (SHC adaptor protein 1): Y317 ELFDDPSyVNVQNLD (in vivo)
- CTNNB1 (catenin beta 1): Y142 AVVNLINyQDDAELA (in vivo and in vitro)
- PLCG1 (phospholipase C gamma 1): Y771 IGtAEPdyGALyEGR (in vivo); Y783 EGRNPGFyVEANPMP (in vivo)
